Organism: Cronobacter sakazakii (strain ATCC BAA-894) (Enterobacter sakazakii)

Sub-pathway: CoA from (R)-pantothenate
Step 1 of 5: Pantothenate kinase, gene coaA (ESA_03704), UniProt A7MQP3, EC 2.7.1.33
  (R)-pantothenate + ATP = (R)-4'-phosphopantothenate + ADP + H(+) [RHEA:16373]
  Location: Cytoplasm
  Evidence for the pathway: by sequence model
Step 4 of 5: Phosphopantetheine adenylyltransferase, gene coaD (ESA_04097), UniProt A7MQ98, EC 2.7.7.3
  (R)-4'-phosphopantetheine + ATP + H(+) = 3'-dephospho-CoA + diphosphate [RHEA:19801]
  Cofactors: Mg(2+)
  Location: Cytoplasm
  Function: Reversibly transfers an adenylyl group from ATP to 4'-phosphopantetheine, yielding dephospho-CoA (dPCoA) and pyrophosphate.
  Evidence for the pathway: by sequence model

Pathway: coenzyme A biosynthesis (cofactor biosynthesis) in Cronobacter sakazakii (strain ATCC BAA-894) (Enterobacter sakazakii).
